Type: chemical
Organism: Homo sapiens

Targets:
[this chemical] down-regulates the activity of ACHE by chemical inhibition. PMID 17888667

Regulator: 3-[(2-Bromo-4,5-dimethoxyphenyl)methyl]-2-butyl-1,3-diazaspiro[4.4]non-1-en-4-one
Identifier: CID:44436444